# mitochondrial enoyl-[acyl-carrier protein] reductase / trans-2-enoyl-CoA reductase
KEGG ortholog K07512
Symbol: MECR, NRBF1
EC: 1.3.1.-, 1.3.1.38

Reactions catalysed:
- Palmitoyl-CoA + NADP+ <=> trans-Hexadec-2-enoyl-CoA + NADPH + H+ (R01278)
- Acyl-[acyl-carrier protein] + NADP+ <=> trans-2,3-Dehydroacyl-[acyl-carrier protein] + NADPH + H+ (R01404)
- Octanoyl-CoA + NADP+ <=> trans-Oct-2-enoyl-CoA + NADPH + H+ (R03776)
- Lauroyl-CoA + NADP+ <=> 2-trans-Dodecenoyl-CoA + NADPH + H+ (R03856)
- Tetradecanoyl-CoA + NADP+ <=> trans-Tetradec-2-enoyl-CoA + NADPH + H+ (R03989)
- Butyryl-[acp] + NADP+ <=> But-2-enoyl-[acyl-carrier protein] + NADPH + H+ (R04430)
- Dodecanoyl-[acyl-carrier protein] + NADP+ <=> trans-Dodec-2-enoyl-[acp] + NADPH + H+ (R04725)
- Decanoyl-CoA + NADP+ <=> trans-Dec-2-enoyl-CoA + NADPH + H+ (R04753)
- Hexanoyl-[acp] + NADP+ <=> trans-Hex-2-enoyl-[acp] + NADPH + H+ (R04956)
- Octanoyl-[acp] + NADP+ <=> trans-Oct-2-enoyl-[acp] + NADPH + H+ (R04959)
- Decanoyl-[acp] + NADP+ <=> trans-Dec-2-enoyl-[acp] + NADPH + H+ (R04962)
- Tetradecanoyl-[acp] + NADP+ <=> trans-Tetradec-2-enoyl-[acp] + NADPH + H+ (R04967)
- Hexadecanoyl-[acp] + NADP+ <=> trans-Hexadec-2-enoyl-[acp] + NADPH + H+ (R04970)
- trans-Hex-2-enoyl-CoA + NADPH + H+ <=> Hexanoyl-CoA + NADP+ (R06985)
- Acyl-CoA + NADP+ <=> trans-2,3-Dehydroacyl-CoA + NADPH + H+ (R07162)

Pathways:
- Fatty acid biosynthesis (map00061)
- Fatty acid elongation (map00062)
- Metabolic pathways (map01100)
- Fatty acid metabolism (map01212)

Modules:
- Fatty acid elongation in mitochondria (M00085)
- Fatty acid biosynthesis in mitochondria, animals (M00873)
- Fatty acid biosynthesis in mitochondria, fungi (M00874)

Diseases:
- Primary dystonia (H00831)
- Optic atrophy (H01020)

Functional classification:
- Enzymes > 1. Oxidoreductases > 1.3  Acting on the CH-CH group of donors > 1.3.1  With NAD+ or NADP+ as acceptor > 1.3.1.38  trans-2-enoyl-CoA reductase (NADPH)

Genes in model organisms:
- Homo sapiens (human): MECR
- Mus musculus (house mouse): Mecr
- Drosophila melanogaster (fruit fly): CG16935
- Caenorhabditis elegans (nematode): mecr-1, Y48A6B.9
- Saccharomyces cerevisiae (budding yeast): ETR1
- Arabidopsis thaliana (thale cress): AT3G45770
- Rattus norvegicus (rat): Mecr
- Danio rerio (zebrafish): LOC101884755, mecr
- Schizosaccharomyces pombe (fission yeast): etr1
- Oryza sativa japonica (Japanese rice): 4351241, 9272332

Cross-references:
- GO: 0019166

References:
- Miinalainen IJ et al. Characterization of 2-enoyl thioester reductase from mammals. An ortholog of YBR026p/MRF1'p of the yeast mitochondrial fatty acid synthesis type II. J Biol Chem 278:20154-61 (2003) doi:10.1074/jbc.M302851200
- Torkko JM et al. Candida tropicalis Etr1p and Saccharomyces cerevisiae Ybr026p (Mrf1'p), 2-enoyl thioester reductases essential for mitochondrial respiratory competence. Mol Cell Biol 21:6243-53 (2001) doi:10.1128/MCB.21.18.6243-6253.2001
